# (Gal)3 (GlcNAc)5 (LFuc)1 (Man)3 (Neu5Ac)4
KEGG glycan G03949

Properties:
Mass: 3318
Composition: (Gal)3 (GlcNAc)5 (LFuc)1 (Man)3 (Neu5Ac)4

Cross-references:
CCSD
GlyTouCan: G19471FE
JCGGDB: JCGG-STR010582
